Organism: Leptospira biflexa serovar Patoc (strain Patoc 1 / Ames)

Sub-pathway: L-glutamate 5-semialdehyde from L-glutamate
Step 2 of 2: Gamma-glutamyl phosphate reductase, gene proA (LBF_1725), UniProt B0S9A5, EC 1.2.1.41
  L-glutamate 5-semialdehyde + phosphate + NADP(+) = L-glutamyl 5-phosphate + NADPH + H(+) [RHEA:19541]
  Location: Cytoplasm
  Evidence for the pathway: by sequence model

Pathway: L-proline biosynthesis (amino-acid biosynthesis) in Leptospira biflexa serovar Patoc (strain Patoc 1 / Ames).
